A compound

Properties:
- Formula: C20H38N4O10
- Exact mass: 494.2588
- Mol weight: 494.54

Reactions:
- Antibiotic G-418 + FAD <=> this compound + FADH2 (R11296)
- this compound + L-Glutamate <=> Antibiotic JI-20Ba + 2-Oxoglutarate (R11298, EC 2.6.1.-)
- this compound + L-Glutamate <=> Antibiotic JI-20B + 2-Oxoglutarate (R11299, EC 2.6.1.-)

Pathways:
- Neomycin, kanamycin and gentamicin biosynthesis (map00524)
- Biosynthesis of secondary metabolites (map01110)

This compound is 6'-Oxo-G418.
KEGG compound C21268

Cross-references:
- PubChem: 315661367
- ChEBI: 172916
